5'-hydroxyaverantin dehydrogenase
Rhea reaction RHEA:35475

Enzyme classification: EC 1.1.1.352, 5'-hydroxyaverantin dehydrogenase
Equation: (1'S,5'S)-5'-hydroxyaverantin + NAD(+) = (S)-5'-oxoaverantin + NADH + H(+)
Left side:
- (1'S,5'S)-5'-hydroxyaverantin [(1'S,5'S)-5'-hydroxyaverantin(1−)]: CHEBI:77900; formula C20H19O8, charge -1; SMILES C[C@H](O)CCC[C@H](O)c1c(O)cc2c(c1O)C(=O)c1c(O)cc([O-])cc1C2=O
- NAD(+) [NAD(1−)]: CHEBI:57540; formula C21H26N7O14P2, charge -1; SMILES NC(=O)c1ccc[n+]([C@@H]2O[C@H](COP(=O)([O-])OP(=O)([O-])OC[C@H]3O[C@@H](n4cnc5c(N)ncnc54)[C@H](O)[C@@H]3O)[C@@H](O)[C@H]2O)c1
Right side:
- (S)-5'-oxoaverantin [(S)-5'-oxoaverantin(1−)]: CHEBI:77933; formula C20H17O8, charge -1; SMILES CC(=O)CCC[C@H](O)c1c(O)cc2c(c1O)C(=O)c1c(O)cc([O-])cc1C2=O
- NADH [NADH(2−)]: CHEBI:57945; formula C21H27N7O14P2, charge -2; SMILES NC(=O)C1=CN([C@@H]2O[C@H](COP(=O)([O-])OP(=O)([O-])OC[C@H]3O[C@@H](n4cnc5c(N)ncnc54)[C@H](O)[C@@H]3O)[C@@H](O)[C@H]2O)C=CC1
- H(+) [hydron]: CHEBI:15378; formula H, charge 1; SMILES [H+]
Reaction SMILES (left to right): C[C@H](O)CCC[C@H](O)C1=C(O)C2=C(C=C1O)C(=O)C1=C(C2=O)C(O)=CC([O-])=C1.NC(=O)C1=CC=C[N+]([C@@H]2O[C@H](COP(=O)([O-])OP(=O)([O-])OC[C@H]3O[C@@H](N4C=NC5=C4N=CN=C5N)[C@H](O)[C@@H]3O)[C@@H](O)[C@H]2O)=C1>>CC(=O)CCC[C@H](O)C1=C(O)C2=C(C=C1O)C(=O)C1=C(C2=O)C(O)=CC([O-])=C1.NC(=O)C1=CN([C@@H]2O[C@H](COP(=O)([O-])OP(=O)([O-])OC[C@H]3O[C@@H](N4C=NC5=C4N=CN=C5N)[C@H](O)[C@@H]3O)[C@@H](O)[C@H]2O)C=CC1.[H+]
Status: approved, chemically balanced.
Gene Ontology function: GO:0140396 5'-hydroxyaverantin dehydrogenase activity
Cross-references: MetaCyc RXN-9483; KEGG R10310

Enzymes curated in Swiss-Prot (3 proteins, 3 organisms):
- Aspergillus parasiticus (strain ATCC 56775 / NRRL 5862 / SRRC 143 / SU-1): aflH, 5'-hydroxyaverantin dehydrogenase (P87017; physiological direction left-to-right; experimental; PMID:14602595)
- Aspergillus nidulans (strain FGSC A4 / ATCC 38163 / CBS 112.46 / NRRL 194 / M139) (Emericella nidulans): swtcG, 5'-hydroxyaverantin dehydrogenase stcG (A0A1U8QGV2; by similarity)
- Dothistroma septosporum (strain NZE10 / CBS 128990) (Red band needle blight fungus) (Mycosphaerella pini): adhA, 5'-hydroxyaverantin dehydrogenase (M2YJK1; by similarity)

Literature: PMID:14602595, PMID:11055914
